ivacaftor
Rattus norvegicus, Comparative Toxicogenomics Database, MeSH C545203

Ivacaftor results in increased activity of protein mutant form:
- Abcb11 (PMID 36142670)

Interactions in context:
- ivacaftor inhibits the reaction [ABCB11 protein mutant form results in decreased transport of Taurocholic Acid] (PMID 36142670)
